Interaction of the EGF and TGFB pathways in the control of proliferation in breast cancer
A Hybrid Model of Tumor-Stromal Interactions in Breast Cancer. Yangjin Kim, et al. Bull Math Biol. 2013 Aug;75(8):1304-1350. PMC6421845, Fig. 2

The interaction of the EGF and TGF-β pathways in the control of proliferation in breast cancer. In normal ECs, these pathways are balanced so as to control growth, but in TECs increased secretion of TGF-β induces fibroblasts and myofibroblasts to secrete more EGF. This disrupts the proliferation-inhibition mechanism by partially blocking the TGF-β-Smad pathway and triggers proliferation

Automatic matches of the figure's words to Homo sapiens gene names (unchecked): SMAD1, SMAD2, EGF, NRAS, ERBB2, HRAS, KRAS, SMAD3, SMAD4, SMAD5, SMAD6, SMAD7, EGFR, TGFB3, TGFB1, TGFB2, SMAD9
